CircDiaph3 influences PASMC apoptosis by regulating PI3K/AKT/mTOR pathway through IGF1R
CircDiaph3 influences PASMC apoptosis by regulating PI3K/AKT/mTOR pathway through IGF1R. Ge Liu, et al. 3 Biotech. 2023 Sep 11;13(10):342. PMC10495302, F6

circDiaph3 promotes pulmonary artery smooth muscle cell (PASMC) proliferation through the Igf1r and PI3K/Akt/ mTOR pathway, thereby causing pulmonary hypertension

Candidate Homo sapiens genes, from OCR of the figure and alias matching: IGF1R, PIK3CA, PIK3CB, PIK3CD, PIK3CG, PIK3R3, PIK3R4, PIK3R5, PIK3R6, PIK3R1, PIK3R2, AKT1, AKT2, AKT3, MTOR
